# Hyper-Immunoglobulin E Syndrome, Autosomal Recessive
Organism: Homo sapiens
Source: DisGeNet, disease

Members (3):
1. DOCK8, IFNG, STAT3